An enzyme

[Reaction]
* abieta-8,11,13-triene + [reduced NADPH---hemoprotein reductase] + O2 = ferruginol + [oxidized NADPH---hemoprotein reductase] + H2O

[Reactions in KEGG]
* Abieta-8,11,13-triene + [Reduced NADPH---hemoprotein reductase] + Oxygen <=> Ferruginol + [Oxidized NADPH---hemoprotein reductase] + H2O (R12652)

[Substrates]
* abieta-8,11,13-triene; [reduced NADPH---hemoprotein reductase]; O2

[Products]
* ferruginol; [oxidized NADPH---hemoprotein reductase]; H2O

[Pathways]
* Diterpenoid biosynthesis (map00904)
* Biosynthesis of secondary metabolites (map01110)

The enzyme described above: ferruginol synthase
EC 1.14.14.175
Class: Oxidoreductases > Acting on paired donors, with incorporation or reduction of molecular oxygen > With reduced flavin or flavoprotein as one donor, and incorporation of one atom of oxygen into the other donor
Systematic name: abieta-8,11,13-triene,[reduced NADPH---hemoprotein reductase]:oxygen 12-oxidoreductase (ferruginol-forming)
Also called: miltiradiene oxidase (incorrect); CYP76AH1; miltiradiene,NADPH:oxygen oxidoreductase (ferruginol forming) (incorrect)

[Comment]
* A cytochrome P-450 (heme thiolate) enzyme found in some members of the Lamiaceae (mint family). The enzyme from Rosmarinus officinalis (rosemary) is involved in biosynthesis of carnosic acid, while the enzyme from the Chinese medicinal herb Salvia miltiorrhiza is involved in the biosynthesis of the tanshinones, abietane-type norditerpenoid naphthoquinones that are the main lipophilic bioactive components found in the plant.

[Orthologs]
* ferruginol synthase (CYP76AH1, K20513)
* ferruginol synthase / ferruginol monooxygenase (CYP76AH24, K22636)

[History]
* EC 1.14.14.175 created 2014 as EC 1.14.13.190, modified 2015, transferred 2020 to EC 1.14.14.175

[References]
* Guo J et al. CYP76AH1 catalyzes turnover of miltiradiene in tanshinones biosynthesis and enables heterologous production of ferruginol in yeasts. Proc Natl Acad Sci U S A 110:12108-13 (2013) PMID:23812755
* Zi J and Peters RJ. Characterization of CYP76AH4 clarifies phenolic diterpenoid biosynthesis in the Lamiaceae. Org Biomol Chem 11:7650-2 (2013) PMID:24108414
* Bozic D et al. Towards Elucidating Carnosic Acid Biosynthesis in Lamiaceae: Functional Characterization of the Three First Steps of the Pathway in Salvia fruticosa and  Rosmarinus officinalis. PLoS One 10:e0124106 (2015) PMID:26020634
